PD 156707
Ovis aries, Comparative Toxicogenomics Database, MeSH C093321

Interactions in context:
- PD 156707 inhibits the reaction [EDN1 protein results in increased abundance of Superoxides] (PMID 11509453)
- PD 156707 inhibits the reaction [Nitric Oxide results in increased nitrosation of NOS3 protein] (PMID 11509453)
